SynGO synapse annotation of Sncb
Organism: Mus musculus
Type: Gene Ontology causal activity model
Rationale: The work utilizes vGlut pHluorin in neurons deficient in alpha, beta and gamma synuclein to establish a deficit in the rate of synaptic vesicle endocytosis (figure 1a). Measuring the stimulation dependent appearance of cell surface fluorescence (exocytosis) and disappearance (endocytosis) shows a selective deficit in endocytosis (Figure 1f-h). Systematically rescuing against this defect with the heterologous expression of the individual alpha, beta and gamma synucleins identifies that each are independently capable of fully performing this function (Figure 2 b). 19/01/2018 Pim - The experiments use a triple KO animal combined with re-expression rescue experiments. - I have not created the equivalent annotation for gamma synuclein since its presence in the presynaptic terminal has not been established.. Experimental description: Material and methods. Mice. Generation and characterization of synuclein null.................. Figure 2......................neurons transfected with mouse alpha-syn...................

Annotated activities:
1. activity of Sncb [PMID 25009269]
   part of: synaptic vesicle endocytosis (occurs in hippocampal formation) [PMID 25009269]

Gene products: Sncb